Ortholog: intracellular multiplication protein IcmN
KEGG ortholog K12216
Symbol: icmN, lphA, dotK
